Pathway figure: ICA’s antioxidant effects
Paper: Icariin Against Neurodegeneration: A Focus in Cell Death Pathways. Vinícius Rodrigues-Soares, et al. Int J Mol Sci. 2026 Mar;27(5). PMC12984914, F3
Candidate Homo sapiens genes, from OCR of the figure and alias matching: GSK3B, SIRT3, SIRT1

Caption: ICA’s antioxidant effects. ICA regulates oxidative stress by acting on multiple targets, thereby ameliorating damage caused by oxidative insults such as hypoxia/reperfusion, H2O2, and NaN3. Furthermore, ICA activates various pathways that maintain mitochondrial homeostasis, such as the phosphoinositide 3 kinase (PI3K)/protein kinase B (Akt)/glycogen synthase kinase-3 beta (GSK3β) pathway, which inhibits the formation of the mitochondrial permeability transition pore (mPTP) and the subsequent influx of calcium to the mitochondria. ICA also inhibits calcium-related oxidative stress by targeting AMPA receptors, reducing NMDA receptor activation, and calcium influx. This prevents alterations in several calcium-dependent signaling pathways and supports the maintenance of mitochondrial function. Furthermore, ICA decreases the accumulation of oxidative markers such as malondialdehyde (MDA), nitric oxide (NO), and reactive oxygen species (ROS) by promoting the expression and efficiency of antioxidant factors, including PCG-1α, sirtuin 3 (SIRT3), superoxide dismutase (SOD), glutathione (GSH), HO-1, and NAD(P)H dehydrogenase 1 (NQO1), by promoting the translocation of NRF2 and sirtuin 1 (SIRT1) to the nucleus and the subsequent expression of the antioxidant response element (ARE)- and peroxiredoxin (Prx1)-modulated genes. Glutathione (GSH) levels are also maintained by the inhibition of the p38/JNK pathway, reducing DNA damage and subsequent apoptosis
